(Gal)1(GlcNAc)1(LFuc)1(Ser/Thr)1 (cpd21740) in ModelSEED biochemistry

KEGG G13054

Formed in:
- UDP-galactose + (GlcNAc)1(LFuc)1(Ser/Thr)1 <=> UDP + (Gal)1(GlcNAc)1(LFuc)1(Ser/Thr)1 (rxn39940)
Consumed in:
- CMP-N-acetylneuraminate + (Gal)1(GlcNAc)1(LFuc)1(Ser/Thr)1 <=> CMP + (Gal)1(GlcNAc)1(LFuc)1(Neu5Ac)1(Ser/Thr)1 (rxn39938)
- CMP-N-acetylneuraminate + (Gal)1(GlcNAc)1(LFuc)1(Ser/Thr)1 <=> CMP + (Gal)1(GlcNAc)1(LFuc)1(Neu5Ac)1(Ser/Thr)1 (rxn39939)